kaempferol 3-O-beta-D-glucoside + H2O = kaempferol + beta-D-glucose
Rhea reaction RHEA:69659

Left side:
- kaempferol 3-O-beta-D-glucoside [kaempferol 3-O-β-D-glucoside(1−)]: CHEBI:169942; formula C21H19O11, charge -1; SMILES O=c1c(O[C@@H]2O[C@H](CO)[C@@H](O)[C@H](O)[C@H]2O)c(-c2ccc(O)cc2)oc2cc([O-])cc(O)c12
- H2O [water]: CHEBI:15377; formula H2O, charge 0; SMILES O
Right side:
- kaempferol [kaempferol oxoanion]: CHEBI:58573; formula C15H9O6, charge -1; SMILES O=c1c([O-])c(-c2ccc(O)cc2)oc2cc(O)cc(O)c12
- beta-D-glucose [β-D-glucose]: CHEBI:15903; formula C6H12O6, charge 0; SMILES OC[C@H]1O[C@@H](O)[C@H](O)[C@@H](O)[C@@H]1O
Reaction SMILES (left to right): O=C1C(O[C@@H]2O[C@H](CO)[C@@H](O)[C@H](O)[C@H]2O)=C(C2=CC=C(O)C=C2)O/C2=C\C([O-])=C/C(O)=C\12.[H]O[H]>>O=C1C([O-])=C(C2=CC=C(O)C=C2)OC2=C1C(O)=CC(O)=C2.OC[C@H]1O[C@@H](O)[C@H](O)[C@@H](O)[C@@H]1O
Status: approved, chemically balanced.
Cross-references: MetaCyc RXN-22888
Comment: Published in: "The configurations at the anomeric carbon of the reaction products of some digestive carbohydrases." Semenza, G., Curtius, H.-C., Raunhardt, O. & Muller, M. (1969) Carbohydr. Res.10, 417-428.
Specific form of: a flavonol 3-O-beta-D-glucoside + H2O = a flavonol + D-glucose (RHEA:81339)

Enzymes curated in Swiss-Prot (4 proteins, 4 organisms):
- Ovis aries (Sheep): LCT, Lactase/phlorizin hydrolase (W5PLZ6; physiological direction left-to-right; experimental; PMID:12594539)
- Homo sapiens (Human): LCT, Lactase/phlorizin hydrolase (P09848; physiological direction left-to-right; by similarity)
- Oryctolagus cuniculus (Rabbit): LCT, Lactase/phlorizin hydrolase (P09849; physiological direction left-to-right; by similarity)
- Rattus norvegicus (Rat): Lct, Lactase/phlorizin hydrolase (Q02401; physiological direction left-to-right; by similarity)

Literature: PMID:11106409, PMID:12594539
